# EML3
Organism: Homo sapiens
Identifier: Q32P44
Protein name: Echinoderm microtubule-associated protein-like 3

Regulation collected from pathway and interaction resources:
1. CDK1 (Cyclin-dependent kinase 1) acts on EML3 [PhosphoSite, REACH; PMID 18220336, 19648646, 22067460, 30723163]
2. Signalling regulators without a cited paper, each acts on EML3: CDK2, CHEK1 [HPRD, PhosphoSite, iPTMnet, phosphoELM]
3. FOXP3 (Forkhead box protein P3) regulates transcription of EML3 [HTRIdb; PMID 20554955]
4. Phosphorylation at Ser176 by CHEK1 [HPRD, PhosphoSite, phosphoELM]
5. Phosphorylation at Thr881 by CDK1 [PhosphoSite, REACH; PMID 30723163]; CDK2 [HPRD, PhosphoSite, phosphoELM]
6. Phosphorylation at Ser883 by CDK2 [PhosphoSite]
7. Binding partners, no direction known: NEK6 [HINT, SPIKE; PMID 17353931, 32707033, 17145710]; YWHAG [DOMINO, HINT, HPRD, IntAct, SPIKE; PMID 15324660, 17353931, 33961781, 17145710]; YWHAQ [HINT, IntAct, SPIKE; PMID 17353931, 33961781]

Intercellular roles and location: intracellular